Events in order:
1. Molecular initiating event: Agonism, Androgen receptor [molecular level]
2. Key event: Increase, cell proliferation (hepatocytes) [cellular level]
3. Key event: Increase, Preneoplastic foci (hepatocytes) [cellular level]
4. Adverse outcome: Increase, hepatocellular adenomas and carcinomas [tissue level]

Causal links:
- Agonism, Androgen receptor leads to Increase, cell proliferation (hepatocytes) (adjacent)
- Increase, cell proliferation (hepatocytes) leads to Increase, Preneoplastic foci (hepatocytes) (adjacent)
- Increase, Preneoplastic foci (hepatocytes) leads to Increase, hepatocellular adenomas and carcinomas (adjacent)

Taxa (evidence): Mus musculus, Rattus norvegicus
Sex: Male, Female

Name: Androgen receptor activation leading to hepatocellular adenomas and carcinomas (in mouse and rat)
Adverse outcome pathway 117, AOP-Wiki. Short name: AR- HCC
OECD status: Under Development

Abstract:
This putative adverse outcome pathway (AOP) outlines potential key events leading to a tumor outcome in standard carcinogenicity models. This information is based largely on modes of action described previously in cited literature sources and is intended as a resource template for AOP development and data organization. Presentation in this Wiki does not indicate EPA acceptance of a particular pathway for a given reference agent, only that the information has been proposed in some manner. In addition, this putative AOP relates to the model species indicated and does not directly address issues of human relevance.

Evidence for chemical initiation (Agonism, Androgen receptor):
Characterization of chemical properties: Androgen receptor binding chemicals can be grouped into two broad structural domains, steroidal and non-steroidal (Yin et al. 2003). Steroidal androgens consist primarily of testosterone and its derivatives (Yin et al. 2003). Many of the non-steroidal AR binding chemicals studied are derivatives of well known non-steroidal AR antagonists like bicalutamide, hydroxyflutamide, and nilutamide (Yin et al. 2003). Nonetheless, a number of QSARs and SARs that consider AR binding of both these pharmaceutical agents as well as environmental chemicals have been developed (Waller et al. 1996; Serafimova et al. 2002; Todorov et al. 2011; Hong et al. 2003; Bohl et al. 2004). However, it has been shown that very minor structural differences can dramatically impact function as either an agonist or antagonist (Yin et al. 2003; Bohl et al. 2004; Norris et al. 2009), making it difficult at present to predict agonist versus antagonist activity based on chemical structure alone.
In vivo considerations: A variety of steroidal androgens can be converted to estrogens in vitro through the action of cytochrome P450 19 (aromatase). Structures subject to aromatization may behave in vivo as estrogens despite exhibiting potent androgen receptor agonism in vitro.

References:
NTP (National Toxicology Program). (September 2010). Toxicology and Carcinogenesis Studies of Androstenedione in F344/N Rats and B6C3F1 Mice (Vol. NTP TR 560).